Increase, Insulin resistance leads to Metabolically unhealthy Obesity
Key event relationship 3178, AOP-Wiki
Upstream event: Increase, Insulin resistance
Downstream event: Metabolically unhealthy Obesity

Part of:
- ERa inactivation alters AT expansion and functions and leads to insulin resistance and metabolically unhealthy obesity (AOP 493)